CX3CR1 (Homo sapiens): relations recorded in Comparative Toxicogenomics Database

CX3CR1 is affected by GW 501516 [PMID 19850645]; N,N,N',N'-tetrakis(2-pyridylmethyl)ethylenediamine [PMID 19013360]; O-methyleugenol [PMID 32234424]; Platelet Activating Factor [PMID 16386258]; Rosiglitazone [PMID 19850645]; S-(1,2-dichlorovinyl)-L-cysteine [PMID 35811015]; aflatoxin B1 [PMID 32234424]; all-trans-retinoic acid [PMID 33167477]; benzo[a]pyrene [PMID 21569818, 27901495, 32234424]; bisphenol A [PMID 31601247]; cadmium atom [PMID 24376830]; choline [PMID 17616785]; diazinon [PMID 24356939]; dioxygen [PMID 17476338]; disodium selenite [PMID 18175754]; divanadium pentaoxide [PMID 17459161]; doxorubicin [PMID 29803840]; entinostat [PMID 27188386]; hexachlorocyclohexane [PMID 24356939]; lipopolysaccharide [PMID 35811015]; nickel atom [PMID 23195993, 25583101]; ochratoxin A [PMID 24356939]; ozone [PMID 26035830, 35430440]; paracetamol [PMID 26690555]; phenobarbital [PMID 19084549].
CX3CR1 is affected by silicon dioxide [PMID 25895662]; simvastatin [PMID 18359719]; sodium arsenite [PMID 28589171]; valproic acid [PMID 29154799].